MNXR203740: reaction in the MetaNetX namespace

Reaction: (1S,4S)-4-[(4-hydroxyphenyl)methyl]-2,5-diazaspiro[bicyclo[3.2.1]octane-6,1'-cyclohexane]-2',5'-dien-4'-one + 2 H(+) + 2 NADPH = (1S,4S)-4-[(4-hydroxyphenyl)methyl]-2,5-diazaspiro[bicyclo[3.2.1]octane-6,1'-cyclohexan]-4'-one + 2 NADP(+)
Mass and charge balanced.
Compounds:
- (1S,4S)-4-[(4-hydroxyphenyl)methyl]-2,5-diazaspiro[bicyclo[3.2.1]octane-6,1'-cyclohexane]-2',5'-dien-4'-one (MNXM1412641; chebi:233174), C18H21N2O2, charge 1, SMILES O=C1C=CC2(C=C1)C[C@H]1CN2[C@@H](CC2=CC=C(O)C=C2)C[NH2+]1
- H(+) (MNXM1; mnx:PROTON), H, charge 1, SMILES [H+]
- NADPH (MNXM738702; chebi:57783), C21H26N7O17P3, charge -4, SMILES NC(=O)C1=CN([C@@H]2O[C@H](COP(=O)([O-])OP(=O)([O-])OC[C@H]3O[C@@H](N4C=NC5=C4N=CN=C5N)[C@H](OP(=O)([O-])[O-])[C@@H]3O)[C@@H](O)[C@H]2O)C=CC1
- (1S,4S)-4-[(4-hydroxyphenyl)methyl]-2,5-diazaspiro[bicyclo[3.2.1]octane-6,1'-cyclohexan]-4'-one (MNXM1412642; chebi:233175), C18H25N2O2, charge 1, SMILES O=C1CCC2(CC1)C[C@H]1C[NH+]2[C@@H](CC2=CC=C(O)C=C2)CN1
- NADP(+) (MNXM5; chebi:58349), C21H25N7O17P3, charge -3, SMILES NC(=O)C1=CC=C[N+]([C@@H]2O[C@H](COP(=O)([O-])OP(=O)([O-])OC[C@H]3O[C@@H](N4C=NC5=C4N=CN=C5N)[C@H](OP(=O)([O-])[O-])[C@@H]3O)[C@@H](O)[C@H]2O)=C1

The same reaction in each source database:
- Rhea 83583: (1S,4S)-4-[(4-hydroxyphenyl)methyl]-2,5-diazaspiro[bicyclo[3.2.1]octane-6,1'-cyclohexane]-2',5'-dien-4'-one + 2 NADPH + 2 H(+) = (1S,4S)-4-[(4-hydroxyphenyl)methyl]-2,5-diazaspiro[bicyclo[3.2.1]octane-6,1'-cyclohexan]-4'-one + 2 NADP(+)
